MNXR113799: GDP-4-amino-4,6-dideoxy-alpha-D-mannose:2-oxoglutarate aminotransferase

Reaction: GDP-4-dehydro-alpha-D-rhamnose + L-glutamate = 2-oxoglutarate + GDP-alpha-D-perosamine
Mass and charge balanced.
Compounds:
- GDP-4-dehydro-alpha-D-rhamnose (MNXM1104155; chebi:57964), C16H21N5O15P2, charge -2, SMILES C[C@H]1O[C@H](OP(=O)([O-])OP(=O)([O-])OC[C@H]2O[C@@H](N3C=NC4=C3N=C(N)NC4=O)[C@H](O)[C@@H]2O)[C@@H](O)[C@@H](O)C1=O
- L-glutamate (MNXM741173; chebi:29985), C5H8NO4, charge -1, SMILES [NH3+][C@@H](CCC(=O)[O-])C(=O)[O-]
- 2-oxoglutarate (MNXM1368744; chebi:16810), C5H4O5, charge -2, SMILES O=C([O-])CCC(=O)C(=O)[O-]
- GDP-alpha-D-perosamine (MNXM18025; chebi:73996), C16H25N6O14P2, charge -1, SMILES C[C@H]1O[C@H](OP(=O)([O-])OP(=O)([O-])OC[C@H]2O[C@@H](N3C=NC4=C3N=C(N)NC4=O)[C@H](O)[C@@H]2O)[C@@H](O)[C@@H](O)[C@@H]1[NH3+]
EC numbers: 2.6.1.102 (GDP-perosamine synthase)

The same reaction in each source database:
- KEGG R10460 (GDP-4-amino-4,6-dideoxy-alpha-D-mannose:2-oxoglutarate aminotransferase): GDP-4-amino-4,6-dideoxy-alpha-D-mannose + 2-Oxoglutarate <=> GDP-4-dehydro-6-deoxy-D-mannose + L-Glutamate
- MetaCyc RXN-8953: GDP-alpha-D-perosamine + 2-oxoglutarate <=> GDP-4-dehydro-alpha-D-rhamnose + L-glutamate
- Rhea 36779: GDP-alpha-D-perosamine + 2-oxoglutarate = GDP-4-dehydro-alpha-D-rhamnose + L-glutamate
- ModelSEED rxn40254 (GDP-4-amino-4,6-dideoxy-alpha-D-mannose:2-oxoglutarate aminotransferase): 2-Oxoglutarate + 4-amino-4,6-dideoxy-D-mannose = L-Glutamate + GDP-4-dehydro-D-rhamnose
